One subsystem of Koduru2022 - Lactobacillus salivarius ATCC 11741 (BioModels MODEL2210190008), a genome-scale metabolic model of Ligilactobacillus salivarius DSM 20555 = ATCC 11741: 13 reactions and 12 genes.

1. 3-methylbutanol dehydrogenase, EC 1.1.1.1
   3-methylbutanal + H+ + NADH ⇌ 3-methylbutanol + NAD+  (cytoplasm)
   Genes: COBRAProtein2 [HMPREF0545_RS07000] or COBRAProtein2 [HMPREF0545_RS07000]

2. 2-aceto-2-hydroxybutanoate synthase, EC 2.2.1.6
   2-Oxobutanoate + H+ + Pyruvate → (S)-2-Aceto-2-hydroxybutanoate + CO2  (cytoplasm)
   Genes: COBRAProtein19 [HMPREF0545_RS06890]

3. 2 methylbutanoyl p acyl kinase, EC 2.7.2.1
   2 methylbutanoyl p + ADP → 2-methyl butanoic acid + ATP  (cytoplasm)
   Genes: COBRAProtein20 [HMPREF0545_RS05615]

4. isovaleryl p acyl kinase, EC 2.7.2.1
   ADP + Isovaleryl phosphate → 3-methylbutanoic acid + ATP  (cytoplasm)
   Genes: COBRAProtein20 [HMPREF0545_RS05615] or COBRAProtein20 [HMPREF0545_RS05615]

5. isobutyryl p acyl kinase, EC 2.7.2.1
   ADP + Isobutyryl phosphate → 2-methylpropanoic acid + ATP  (cytoplasm)
   Genes: COBRAProtein20 [HMPREF0545_RS05615] or COBRAProtein20 [HMPREF0545_RS05615]

6. acetolactate decarboxylase, EC 4.1.1.5
   (S)-2-Acetolactate + H+ → (R)-Acetoin + CO2  (cytoplasm)
   Genes: COBRAProtein22 [HMPREF0545_RS06895]

7. (R,R)-butanediol dehydrogenase, EC 1.1.1.4
   (R,R)-2,3-Butanediol + NAD+ ⇌ (R)-Acetoin + H+ + NADH  (cytoplasm)
   Genes: COBRAProtein93 [HMPREF0545_RS01315]

8. acetoin dehydrogenase complex, E1 component, beta subunit, EC 2.3.1.190
   R Acetoin + CoA + NAD+ → Acetaldehyde + Acetyl-CoA + H+ + NADH  (cytoplasm)
   Genes: COBRAProtein24 [HMPREF0545_RS06730] and COBRAProtein23 [HMPREF0545_RS06725] and COBRAProtein25 [HMPREF0545_RS06735] and COBRAProtein26 [HMPREF0545_RS06740]

9. acetoin dehydrogenase, EC 1.1.1.303
   R Acetoin + NAD+ ⇌ Diacetyl + H+ + NADH  (cytoplasm)
   Genes: COBRAProtein5 [HMPREF0545_RS02695]

10. alcohol dehydrogenase (2-Methylbutanol), EC 1.1.1.1
   2-methylbutanol + NAD+ ⇌ 2-Methylbutanal + H+ + NADH  (cytoplasm)
   Genes: COBRAProtein2 [HMPREF0545_RS07000] or COBRAProtein12 [HMPREF0545_RS01500]

11. butyraldehyde:NAD+ oxidoreductase (CoA-acetylating), EC 1.2.1.10
   Butanoyl-CoA + H+ + NADH ⇌ Butanal + CoA + NAD+  (cytoplasm)
   Genes: COBRAProtein12 [HMPREF0545_RS01500]

12. S 3 Hydroxybutanoyl CoA NAD oxidoreductase, EC 1.1.1.35
   Acetoacetyl-CoA + H+ + NADH ⇌ (S)-3-Hydroxybutanoyl-CoA + NAD+  (cytoplasm)
   Genes: COBRAProtein501 [HMPREF0545_RS06670]

13. S 3 Hydroxybutanoyl CoA NADP oxidoreductase, EC 1.1.1.35
   Acetoacetyl-CoA + H+ + NADPH ⇌ (S)-3-Hydroxybutanoyl-CoA + NADP+  (cytoplasm)
   Genes: COBRAProtein501 [HMPREF0545_RS06670]

Subsystem: Butanoate metabolism